A compound

## Properties
Formula: C24H38N7O19P3S
Exact mass: 853.1156
Mol weight: 853.58

## Reactions
this compound <=> Acetyl-CoA + CO2 (R00233, EC 4.1.1.9)
this compound + Pyruvate <=> Acetyl-CoA + Oxaloacetate (R00353, EC 2.1.3.1)
3-Oxopropanoate + CoA + NADP+ <=> this compound + NADPH + H+ (R00740, EC 1.2.1.75)
ATP + Acetyl-CoA + HCO3- <=> ADP + Orthophosphate + this compound (R00742, EC 6.4.1.2)
Acetyl-CoA + Malonate <=> Acetate + this compound (R00743, EC 2.8.3.3)
this compound + NADPH + H+ <=> 3-Oxopropionyl-CoA + NADP+ + H2O (R00744)
this compound + Anthranilate <=> CoA + N-Malonylanthranilate (R00989, EC 2.3.1.113)
p-Coumaroyl-CoA + 3 this compound <=> Naringenin chalcone + 4 CoA + 3 CO2 (R01613, EC 2.3.1.74)
3 this compound + p-Coumaroyl-CoA <=> 4 CoA + Resveratrol + 4 CO2 (R01614, EC 2.3.1.95)
this compound + Acyl-carrier protein <=> CoA + Malonyl-[acyl-carrier protein] (R01626, EC 2.3.1.39, 2.3.1.85)
Stearoyl-CoA + this compound + 2 NADPH + 2 H+ <=> Eicosanoyl-CoA + CO2 + 2 NADP+ + CoA + H2O (R02224)
3 this compound + Benzoyl-CoA <=> 4 CoA + 2,4,6-Trihydroxybenzophenone + 3 CO2 (R02447, EC 2.3.1.220)
this compound + D-Tryptophan <=> CoA + N2-Malonyl-D-tryptophan (R02482, EC 2.3.1.112)
3 this compound + Cinnamoyl-CoA <=> 4 CoA + Pinosylvin + 4 CO2 (R02505, EC 2.3.1.146)
this compound + 3,4-Dichloroaniline <=> CoA + N-(3,4-Dichlorophenyl)-malonamate (R04050, EC 2.3.1.114)
this compound + Flavonol 3-O-beta-D-glucoside <=> CoA + Flavonol 3-O-(6-O-malonyl-beta-D-glucoside) (R04356, EC 2.3.1.116)
Acetyl-CoA + Carboxybiotin-carboxyl-carrier protein <=> this compound + Holo-[carboxylase] (R04386, EC 2.1.3.15)
this compound + Apigenin 7-O-[beta-D-apiosyl-(1->2)-beta-D-glucoside] <=> CoA + Malonylapiin (R04618, EC 2.3.1.115)
3 this compound + 3-Hydroxybenzoyl-CoA <=> 4 CoA + 2,3',4,6-Tetrahydroxybenzophenone + 3 CO2 (R04709, EC 2.3.1.151)
Acetyl-CoA + n Malonyl-CoA + 2n NADPH + 2n H+ <=> Long-chain fatty acid + n CO2 + 2n NADP+ + (n+1) CoA + n H2O (R05188, EC 2.3.1.85)
Acetyl-CoA + n Malonyl-CoA + 2n NADPH + 4n H+ <=> Long-chain acyl-CoA + n CoA + n CO2 + 2n NADP+ + n H2O (R05190, EC 2.3.1.86)
3-Methylbutanoyl-CoA + 3 this compound <=> 4 CoA + 3 CO2 + Phlorisovalerophenone (R05331, EC 2.3.1.156)
5 Methylmalonyl-CoA + 2 this compound + (2S)-Ethylmalonyl-CoA + 7 NADPH + 7 H+ <=> 8 CoA + Tylactone + 8 CO2 + 3 H2O + 7 NADP+ (R06448)
this compound + 6 Methylmalonyl-CoA + 6 NADPH + 6 H+ <=> 8,8a-Deoxyoleandolide + 7 CoA + 7 CO2 + H2O + 6 NADP+ (R06453)
5 (S)-Methylmalonyl-CoA + this compound + 5 NADPH + 5 H+ <=> 10-Deoxymethynolide + 6 CoA + 6 CO2 + 5 NADP+ + 2 H2O (R06458, EC 2.3.1.239)
6 (S)-Methylmalonyl-CoA + this compound + 5 NADPH + 5 H+ <=> Narbonolide + 7 CoA + 7 CO2 + 5 NADP+ + 2 H2O (R06459, EC 2.3.1.240)
2-Methylbutanoyl-CoA + 5 Methylmalonyl-CoA + 7 this compound + 9 NADPH + 9 H+ <=> 6,8a-Seco-6,8a-deoxy-5-oxoavermectin ''2a'' aglycone + 12 CO2 + 13 CoA + 5 H2O + 9 NADP+ (R06480)
2-Methylbutanoyl-CoA + 5 Methylmalonyl-CoA + 7 this compound + 9 NADPH + 9 H+ <=> 6,8a-Seco-6,8a-deoxy-5-oxoavermectin ''1a'' aglycone + 12 CO2 + 13 CoA + 6 H2O + 9 NADP+ (R06481)
2-Methylpropanoyl-CoA + 5 Methylmalonyl-CoA + 7 this compound + 9 NADPH + 9 H+ <=> 6,8a-Seco-6,8a-deoxy-5-oxoavermectin ''2b'' aglycone + 12 CO2 + 13 CoA + 5 H2O + 9 NADP+ (R06482)
2-Methylpropanoyl-CoA + 5 Methylmalonyl-CoA + 7 this compound + 9 NADPH + 9 H+ <=> 6,8a-Seco-6,8a-deoxy-5-oxoavermectin ''1b'' aglycone + 12 CO2 + 13 CoA + 6 H2O + 9 NADP+ (R06483)
Acetyl-CoA + 2 this compound <=> Triacetate lactone + 3 CoA + 2 CO2 (R06510)
p-Coumaroyl-CoA + 3 this compound + NADPH + H+ <=> Isoliquiritigenin + 4 CoA + 3 CO2 + NADP+ + H2O (R06568, EC 2.3.1.170)
4 this compound <=> 3,5-Dihydroxyphenylacetyl-CoA + 3 CoA + 4 CO2 + H2O (R06625, EC 2.3.1.246)
Acetyl-CoA + 7 this compound + Acyl-carrier protein <=> 3,5,7,9,11,13,15-Heptaoxo-hexadecanoyl-[acp] + 7 CO2 + 7 CoA (R06635, EC 2.3.1.-)
Butanoyl-CoA + 7 this compound + Acyl-carrier protein <=> 3,5,7,9,11,13,15-Heptaoxo-octadecanoyl-[acp] + 7 CO2 + 7 CoA (R06637, EC 2.3.1.-)
Malonamoyl-CoA + 8 this compound + Acyl-carrier protein <=> 18-Carbamoyl-3,5,7,9,11,13,15,17-octaoxooctadecanoyl-[acp] + 8 CO2 + 9 CoA (R06641, EC 2.3.1.-)
10 this compound + Acyl-carrier protein <=> 3,5,7,9,11,13,15,17,19-Nonaoxo-eicosanoyl-[acp] + 10 CO2 + 10 CoA (R06643, EC 2.3.1.235, 2.3.1.-)
Propanoyl-CoA + 9 this compound + Acyl-carrier protein <=> 3,5,7,9,11,13,15,17,19-Nonaoxo-henicosanoyl-[acp] + 9 CO2 + 9 CoA (R06644, EC 2.3.1.-)
Butanoyl-CoA + 9 this compound + Acyl-carrier protein <=> 3,5,7,9,11,13,15,17,19-Nonaoxo-docosanoyl-[acp] + 9 CO2 + 9 CoA (R06645, EC 2.3.1.-)
Biochanin A-beta-D-glucoside + this compound <=> Biochanin A 7-O-(6-O-malonyl-beta-D-glucoside) + CoA (R06796, EC 2.3.1.115)
Isoquercitrin + this compound <=> Quercetin 3-O-(6-O-malonyl-beta-D-glucoside) + CoA (R06797, EC 2.3.1.116)
Pelargonidin 3-O-(6-caffeoyl-beta-D-glucoside) 5-O-beta-D-glucoside + this compound <=> 4'''-Demalonylsalvianin + CoA (R06799, EC 2.3.1.172)
4'''-Demalonylsalvianin + this compound <=> Salvianin + CoA (R06800, EC 2.3.1.214)
Pelargonidin 3-O-glucoside + this compound <=> Pelargonidin 3-O-(6-O-malonyl-beta-D-glucoside) + CoA (R06801, EC 2.3.1.171)
Cyanidin 3-O-glucoside + this compound <=> Cyanidin 3-O-(6-O-malonyl-beta-D-glucoside) + CoA (R06817, EC 2.3.1.171)
Apigenin 7-O-beta-D-glucoside + this compound <=> Apigenin 7-(6''-malonylglucoside) + CoA (R06821, EC 2.3.1.115)
3 this compound + N-Methylanthraniloyl-CoA <=> 4 CoA + 1,3-Dihydroxy-N-methylacridone + 3 CO2 + H2O (R07250, EC 2.3.1.159)
9 this compound + 11 NADPH + 10 H+ + S-Adenosyl-L-methionine + Acyl-carrier protein <=> Dihydromonacolin L-[acyl-carrier protein] + 9 CoA + 9 CO2 + 11 NADP+ + S-Adenosyl-L-homocysteine + 6 H2O (R07251, EC 2.3.1.161)
Acetyl-CoA + 3 this compound + NADPH + H+ <=> 6-Methylsalicylate + 4 CoA + 3 CO2 + NADP+ + H2O (R07253, EC 2.3.1.165)
this compound + Anthocyanidin 3-O-beta-D-glucoside <=> CoA + Anthocyanidin 3-O-(6-O-malonyl-beta-D-glucoside) (R07255, EC 2.3.1.171)
Glycitin + this compound <=> Malonylglycitin + CoA (R07719, EC 2.3.1.115)
Daidzin + this compound <=> Malonyldaidzin + CoA (R07721, EC 2.3.1.115)
Ononin + this compound <=> Formononetin 7-O-(6-O-malonyl-beta-D-glucoside) + CoA (R07731, EC 2.3.1.115)
(-)-Medicocarpin + this compound <=> Medicarpin 3-O-glucoside-6'-malonate + CoA (R07741, EC 2.3.1.115)
Trifolirhizin + this compound <=> (-)-Maackiain-3-O-glucosyl-6''-O-malonate + CoA (R07754, EC 2.3.1.115)
Genistin + this compound <=> Malonylgenistin + CoA (R07757, EC 2.3.1.115)
this compound + Palmitoyl-CoA <=> 3-Oxostearoyl-CoA + CoA + CO2 (R07758, EC 2.3.1.199)
Pelargonidin 3-O-(6-O-malonyl-beta-D-glucoside) + this compound <=> Pelargonidin 3-O-3'',6''-O-dimalonylglucoside + CoA (R07884, EC 2.3.1.-)
Cyanidin 3-O-(6-O-malonyl-beta-D-glucoside) + this compound <=> Cyanidin 3-O-3'',6''-O-dimalonylglucoside + CoA (R07885, EC 2.3.1.-)
Delphinidin 3-O-(6''-O-malonyl)-beta-D-glucoside + this compound <=> Delphinidin 3-O-3'',6''-O-dimalonylglucoside + CoA (R07886, EC 2.3.1.-)
Cyanidin 3-O-(6-O-p-coumaroyl)glucoside-5-O-glucoside + this compound <=> Malonylshisonin + CoA (R07910, EC 2.3.1.172)
Delphinidin 3-O-glucoside + this compound <=> Delphinidin 3-O-(6''-O-malonyl)-beta-D-glucoside + CoA (R07938, EC 2.3.1.171)
Cinnamoyl-CoA + 3 this compound <=> Pinocembrin chalcone + 4 CoA + 3 CO2 (R07987, EC 2.3.1.74)
Caffeoyl-CoA + 3 this compound <=> Eriodictyol chalcone + 4 CoA + 3 CO2 (R07988, EC 2.3.1.74)
Feruloyl-CoA + 3 this compound <=> Homoeriodictyol chalcone + 4 CoA + 3 CO2 (R07989, EC 2.3.1.74)
p-Coumaroyl-CoA + this compound + Hexanoyl-CoA + H2O <=> 1-(4-Hydroxyphenyl)-1-decene-3,5-dione + 3 CoA + 2 CO2 (R08796)
Feruloyl-CoA + this compound + Hexanoyl-CoA + H2O <=> 1-Dehydro-[6]-gingerdione + 3 CoA + 2 CO2 (R08797)
p-Coumaroyl-CoA + this compound <=> p-Coumaroyl-diketide-CoA + CoA + CO2 (R08805, EC 2.3.1.218)
Feruloyl-CoA + this compound <=> Feruloyl-diketide-CoA + CoA + CO2 (R08806, EC 2.3.1.218)
2-Methylpropanoyl-CoA + 3 this compound <=> 8-Methyl-6-nonenoic acid (R09090)
ATP + this compound + L-Glutamine + H2O <=> AMP + Diphosphate + Malonamoyl-CoA + L-Glutamate (R09195, EC 6.3.5.-)
8 this compound + Acyl-carrier protein <=> 3,5,7,9,11,13,15-Heptaoxo-hexadecanoyl-[acp] + 8 CO2 + 8 CoA (R09258, EC 2.3.1.-)
this compound + Acyl-CoA <=> 3-Oxoacyl-CoA + CoA + CO2 (R09419, EC 2.3.1.199)
Acetyl-CoA + this compound <=> Acetoacetyl-CoA + CoA + CO2 (R09527, EC 2.3.1.194)
3 this compound + Benzoyl-CoA <=> 4 CoA + 3,5-Dihydroxybiphenyl + 4 CO2 (R09621, EC 2.3.1.177)
3 this compound + Hexanoyl-CoA <=> 3 CoA + 3,5,7-Trioxododecanoyl-CoA + 3 CO2 (R10171, EC 2.3.1.206)
this compound + 2-Hydroxybenzoyl-CoA <=> 2 CoA + 4-Hydroxycoumarin + CO2 (R10173, EC 2.3.1.208)
2 p-Coumaroyl-CoA + this compound + H2O <=> 3 CoA + Bisdemethoxycurcumin + 2 CO2 (R10233, EC 2.3.1.211)
p-Coumaroyl-CoA + this compound + H2O <=> 2 CoA + 4-Hydroxycinnamoylmethane + 2 CO2 (R10234, EC 2.3.1.212)
5 this compound <=> 5 CoA + 5,7-Dihydroxy-2-methyl-4H-chromen-4-one + 5 CO2 + H2O (R10238, EC 2.3.1.216)
7 this compound + Hexanoyl-[acp] <=> 7 CoA + Norsolorinic acid anthrone + Acyl-carrier protein + 7 CO2 + 2 H2O (R10239, EC 2.3.1.221)
this compound + (S)-1-Pyrroline-5-carboxylate + H2O <=> CoA + (2S,5S)-trans-Carboxymethylproline + CO2 (R10485, EC 2.3.1.226)
Very-long-chain acyl-CoA + this compound <=> Very-long-chain 3-oxoacyl-CoA + CO2 + CoA (R10825, EC 2.3.1.199)
10 this compound <=> Tetracenomycin F2 + 10 CoA + 10 CO2 + 2 H2O (R10960, EC 2.3.1.235)
5 this compound <=> 1,3,6,8-Naphthalenetetrol + 5 CoA + 5 CO2 + H2O (R10965, EC 2.3.1.233)
3 this compound <=> Phloroglucinol + 3 CoA + 3 CO2 (R10967, EC 2.3.1.253)
Acetyl-CoA + 5 this compound + 3 NADPH + 3 H+ <=> 5-Methyl-1-naphthoate + 6 CoA + 5 CO2 + 4 H2O + 3 NADP+ (R11124, EC 2.3.1.236)
Acetyl-CoA + 5 this compound + 2 NADPH + 2 H+ <=> 2-Hydroxy-5-methyl-1-naphthoate + 6 CoA + 5 CO2 + 3 H2O + 2 NADP+ (R11125, EC 2.3.1.237)
Acetyl-CoA + 3 this compound + Acyl-carrier protein <=> Orsellinate-[acp] + 4 CoA + 3 CO2 + H2O (R11412, EC 2.3.1.-)
8 this compound + 7 NADPH + 7 H+ + Acyl-carrier protein <=> 3-Hydroxyhexadeca-4,6,8,10,12,14-hexaenoyl-[acp] + 8 CoA + 8 CO2 + 6 H2O + 7 NADP+ (R11435)
2 this compound + Acyl-carrier protein + 2 NADPH + 2 H+ + S-Adenosyl-L-methionine <=> (S)-2-Methylbutanoyl-[acp] + 2 CoA + 2 CO2 + 2 NADP+ + S-Adenosyl-L-homocysteine + H2O (R11445, EC 2.3.1.244)
Malonamoyl-[acyl-carrier protein] + 8 this compound <=> 18-Carbamoyl-3,5,7,9,11,13,15,17-octaoxooctadecanoyl-[acp] + 8 CO2 + 8 CoA (R11516, EC 2.3.1.260)
2-Methylpropanoyl-CoA + 3 this compound <=> 4 CoA + 3 CO2 + Phlorisobutyrophenone (R11584, EC 2.3.1.156)
S-Anthraniloyl-L-cysteinyl-protein + this compound <=> (2-Aminobenzoyl)acetyl-CoA + CO2 + S-Anthraniloyl-L-cysteinyl-protein (R11587, EC 2.3.1.262)
Anthraniloyl-CoA + this compound <=> (2-Aminobenzoyl)acetyl-CoA + CoA + CO2 (R11588, EC 2.3.1.262)
4-Hydroxybenzoyl-[acp] + 8 this compound + 16 NADPH + 16 H+ <=> 17-(4-Hydroxyphenyl)heptadecanoyl-[acp] + 8 CO2 + 8 CoA + 16 NADP+ + 8 H2O (R11615, EC 2.3.1.261)
4-Hydroxybenzoyl-[acp] + 9 this compound + 18 NADPH + 18 H+ <=> 19-(4-Hydroxyphenyl)nonadecanoyl-[acp] + 9 CO2 + 9 CoA + 18 NADP+ + 9 H2O (R11616, EC 2.3.1.261)
Dodecanoic acid + this compound + Glycine <=> 4-Keto-2-undecylpyrroline + 2 H2O + 2 CO2 + CoA (R11664)
Pyrrolyl-2-carboxyl-S-[acyl-carrier protein] + this compound + L-Serine <=> 4-Hydroxy-2,2'-bipyrrole-5-methanol + CoA + Acyl-carrier protein + 2 CO2 + H2O (R11667)
this compound + Acetyl-CoA <=> Dodecanoyl-[acyl-carrier protein] (R11671)
Anthraniloyl-CoA + 2 this compound <=> 2-Methylquinolin-4-ol + 3 CO2 + 3 CoA (R12049, EC 2.3.1.-)
Dihydro-4-coumaroyl-CoA + 3 this compound <=> Phloretin + 4 CoA + 3 CO2 (R12117, EC 2.3.1.74)
ATP + Malonate + CoA <=> AMP + Diphosphate + this compound (R12300, EC 6.2.1.76, 6.2.1.-)
Acetyl-CoA + n Malonyl-CoA + n NADPH + n NADH + 2n H+ <=> Long-chain acyl-CoA + n CoA + n CO2 + n NADP+ + n NAD+ + n H2O (R12328, EC 2.3.1.-)
6 this compound + 5 NADPH + NADH + 6 H+ <=> (2E,5S,6E,8E,10E)-5-Hydroxydodeca-2,6,8,10-tetraenal + 6 CoA + 5 NADP+ + NAD+ + 6 CO2 + 4 H2O (R12337, EC 2.3.1.281)
4-Nitrobenzoyl-CoA + this compound + 4 (S)-Methylmalonyl-CoA + 4 NADPH + 4 H+ <=> Demethylluteothin + 5 CO2 + 6 CoA + 4 NADP+ + 3 H2O (R12467, EC 2.3.1.289)
4-Nitrobenzoyl-CoA + this compound + 6 (S)-Methylmalonyl-CoA + 6 NADPH + 6 H+ <=> Demethyldeoxyspectinabilin + 7 CO2 + 8 CoA + 6 NADP+ + 5 H2O (R12468, EC 2.3.1.290)
3 this compound + 5 Methylmalonyl-CoA + 7 NADPH + 7 H+ <=> Protomycinolide IV + 8 CoA + 8 CO2 + 4 H2O + 7 NADP+ (R12660)
1-Methylpyrrolinium + 2 this compound + H2O <=> 4-(1-Methyl-2-pyrrolidinyl)-3-oxobutanoate + 2 CoA + 2 CO2 + H+ (R12915, EC 2.3.1.74)
Acetyl-CoA + 5 this compound + Acyl-carrier protein <=> Dodecapentaenoyl-[acyl-carrier protein] (R13145, EC 2.3.1.-)
Acetyl-CoA + n Malonyl-CoA + n NADPH + n NADH + 2n H+ <=> Very-long-chain acyl-CoA + n CoA + n CO2 + n NADP+ + n NAD+ + n H2O (R13255, EC 2.3.1.-)
Wieland-Gumlich aldehyde + this compound <=> Prestrychnine + CoA (R13334, EC 2.3.1.325)
2 this compound + H2O <=> 3-Oxoglutarate + 2 CoA + CO2 (R13516, EC 2.3.1.333)

## Pathways
Fatty acid biosynthesis (map00061)
Fatty acid elongation (map00062)
Mycolic acid biosynthesis (map00074)
Tetracycline biosynthesis (map00253)
Aflatoxin biosynthesis (map00254)
Carbapenem biosynthesis (map00332)
Prodigiosin biosynthesis (map00333)
beta-Alanine metabolism (map00410)
Biosynthesis of 12-, 14- and 16-membered macrolides (map00522)
Pyruvate metabolism (map00620)
Propanoate metabolism (map00640)
Carbon fixation pathways in prokaryotes (map00720)
Tropane, piperidine and pyridine alkaloid biosynthesis (map00960)
Biosynthesis of various alkaloids (map00996)
Biosynthesis of various other secondary metabolites (map00997)
Biosynthesis of various antibiotics (map00998)
Biosynthesis of various plant secondary metabolites (map00999)
Biosynthesis of vancomycin group antibiotics (map01055)
Biosynthesis of type II polyketide backbone (map01056)
Biosynthesis of enediyne antibiotics (map01059)
Biosynthesis of plant secondary metabolites (map01060)
Biosynthesis of alkaloids derived from terpenoid and polyketide (map01066)
Biosynthesis of plant hormones (map01070)
Metabolic pathways (map01100)
Biosynthesis of secondary metabolites (map01110)
Microbial metabolism in diverse environments (map01120)
Carbon metabolism (map01200)
Fatty acid metabolism (map01212)
Biosynthesis of cofactors (map01240)
AMPK signaling pathway (map04152)
Adipocytokine signaling pathway (map04920)
Glucagon signaling pathway (map04922)
Insulin resistance (map04931)
Alcoholic liver disease (map04936)

## Modules
Fatty acid biosynthesis, initiation (M00082)
Hydroxypropionate-hydroxybutylate cycle (M00375)
3-Hydroxypropionate bi-cycle (M00376)
Carbapenem-3-carboxylate biosynthesis, pyrroline-5-carboxylate + this compound => carbapenem-3-carboxylate (M00675)
Tylosin biosynthesis, methylmalonyl-CoA + this compound => tylactone => tylosin (M00773)
Oleandomycin biosynthesis, malonyl-CoA + methylmalonyl-CoA => 8,8a-deoxyoleandolide => oleandomycin (M00775)
Pikromycin/methymycin biosynthesis, methylmalonyl-CoA + this compound => narbonolide/10-deoxymethynolide => pikromycin/methymycin (M00776)
Type II polyketide backbone biosynthesis, acyl-CoA + this compound => polyketide (M00778)
3,6-Dimethylsalicylyl-CoA biosynthesis, malonyl-CoA => 6-methylsalicylate => 3,6-dimethylsalicylyl-CoA (M00829)
Neocarzinostatin naphthoate moiety biosynthesis, malonyl-CoA => 2-hydroxy-5-methyl-1-naphthoate => 2-hydroxy-7-methoxy-5-methyl-1-naphthoyl-CoA (M00830)
Calicheamicin biosynthesis, calicheamicinone => calicheamicin (M00833)
Calicheamicin orsellinate moiety biosynthesis, malonyl-CoA => orsellinate-ACP => 5-iodo-2,3-dimethoxyorsellinate-ACP (M00834)
Meromycolic acid biosynthesis, initiation and elongation FAS II (KasA) (M00885)
Meromycolic acid biosynthesis, initiation and elongation FAS II (KasA and KasB) (M00886)
Lovastatin biosynthesis, malonyl-CoA => lovastatin acid (M00893)
Cannabidiol biosynthesis, malonyl-CoA => cannabidiol/dronabinol (M00894)
Mycinamicin biosynthesis, malonyl-CoA + methylmalonyl-CoA => protomycinolide IV => mycinamicin II (M00934)
Aflatoxin biosynthesis, malonyl-CoA => aflatoxin B1 (M00937)
Fumagillin biosynthesis, farnesyl-PP => fumagillin (M00969)

## Classification
Lipids > FA  Fatty acyls > FA07 Fatty esters > FA0705 Fatty acyl CoAs

This compound is Malonyl-CoA.
KEGG compound C00083
Also called: Malonyl coenzyme A

## Cross-references
CAS: 524-14-1
PubChem: 3383
ChEBI: 15531
LIPIDMAPS: LMFA07050345
KNApSAcK: C00007260
PDB-CCD: MLC[PDBj]
J-GLOBAL: J203.864A
